T cell differentiation and the emergence of CMV-induced T cell phenotypes
Expansions of Cytotoxic CD4+CD28− T Cells Drive Excess Cardiovascular Mortality in Rheumatoid Arthritis and Other Chronic Inflammatory Conditions and Are Triggered by CMV Infection. Iain Broadley, et al. Front Immunol. 2017;8:195. PMC5332470, Figure 1

T cell differentiation and the emergence of CMV-induced T cell phenotypes. Memory T cell differentiation is regulated by intracellular and extracellular factors. Mechanisms of memory development upon naïve T cell activation (antigen stimulation) are the subject of ongoing discussion. Since it has been reported that CD4+ T cell memory development resembles that of CD8+ T cells (), we assumed that both T cell subsets follow similar pathways. However, transitional memory subsets sitting between central memory T cells (TCM) and effector memory T cells (TEM) have been described in the CD4+ T cell compartment. Several memory T cell subsets have been defined but their lineage relationship has remained unclear. Some models describe a linear origin of memory T cells directly from effector T cells; other models propose a divergent differentiation where naïve T cells give rise to memory and effector T cells through asymmetrical division. More recently a progressive differentiation pathway has been proposed, depending on stimulus intensity and duration (represented inside the box). According to this model, T cell fate depends on the duration of signaling and presence/absence of cytokines. Brief stimulation leads to the generation of TCM whereas sustained stimulation plus presence of cytokines generates TEM. Therefore, in the progressive model, a single naïve T cell will give rise to different memory T cell subsets that are the precursors of terminally differentiated effector T cells. Progression into these differentiated memory subsets relies on the gradual response to cytokines, acquisition of tissue homing receptors, resistance to apoptosis, and gain of effector functions while gradually losing lymph node homing receptors, proliferative capacity, and the ability to produce IL-2 production, to self-renew, and survive [for review, see Ref. (–)]. Although the exact origin of the CD28− T cell phenotype is not clear, based on the literature, we hypothesize that these cells arise from terminally differentiated effector memory T cells (TEMRA) as well as TEM after exposure to CMV. Abbreviations: Th, T-helper cell; CTL, cytotoxic T cell; TSCM, stem cell memory T cell; TCM, central memory T cell; TEM, effector memory T cell; TEMRA, terminally differentiated (CD45RA reexpressing) effector memory T cell.

Automatic matches of the figure's words to Homo sapiens gene names (unchecked): CD4, CCR7, CD27, CD28
